Type: protein
Organism: Homo sapiens

Curated causal relations that act on it:
- PDPK1 (3-phosphoinositide-dependent protein kinase 1) up-regulates the activity of [this protein] by phosphorylation at Thr243 (IGGGMAFtFLKVLNN).
  Evidence (PMID 30029001; Homo sapiens, U-87MG cell): PDPK1 Phosphorylates [this protein] T243. Macrophages increase [this protein] pT243 to reduce the 3-PG affinity of [this protein], which alters the equilibrium of the [this protein]-catalyzed reaction toward glycolysis, promoting tumor cell proliferation.
- [this protein] ([this protein]) up-regulates the activity of [this protein] by phosphorylation at Tyr324 (GPESSKKyAEAVTRA).
  Evidence (PMID 31492635; in vitro): [this protein] functions not only as a glycolytic enzyme but also as a protein kinase intermolecularly autophosphorylating itself at Y324 for activation.
- HIF1A (Hypoxia-inducible factor 1-alpha) increases the expression of [this protein] by transcriptional regulation (indirect).
  Evidence (PMID 8089148; Homo sapiens, HeLa cell, HEP-3B cell): Hypoxia-inducible factor 1 (HIF-1) activates erythropoietin gene transcription in Hep3B cells subjected to hypoxia. HIF-1 activity is also induced by hypoxia in non-erythropoietin-producing cells, suggesting a more general regulatory role. We now report that RNAs encoding the glycolytic enzymes aldolase A (ALDA), [this protein] ([this protein]), and pyruvate kinase M were induced by exposure of Hep3B or HeLa cells to inducers of HIF-1 (1% O2, cobalt chloride, or desferrioxamine). Sequences from the ALDA, PFKL, and [this protein] genes containing HIF-1 binding sites mediated hypoxia-inducible transcription in transient expression assays.

Regulated entity: PGK1
Identifier: P00558
Protein name: Phosphoglycerate kinase 1